POLR2H: pathway-derived functional interactions
Reactome functional interaction network. Organism: Homo sapiens.

POLR2H acts on [activation, catalysis, inhibition, same complex, same reaction, shared input] H3-3A, H4C1.
POLR2H acts on [catalysis, same complex, shared input] ACIN1, AQR, BCAS2, BUD13, BUD31, C9ORF78, CACTIN, CASC3, CCAR1, CCDC12, CDC40, CDC5L, CHERP, CRNKL1, CTNNBL1, CWC15, CWC22, CWC25, CWC27, DDX41, DDX42, DDX46, DHX16, DHX35, DHX38, DHX8, DNAJC8, EIF4A3, ELL2, ELL3, FAM32A, FAM50A, GPATCH1, GPKOW, GTF2A1, GTF2A2, GTF2B, GTF2E1, GTF2E2, HSPA8, ICE1, ICE2, INTS1, INTS10, INTS11, INTS12, INTS13, INTS14, INTS2, INTS3, INTS4, INTS5, INTS6, INTS7, INTS8, INTS9, ISY1, LENG1, MAGOH, MAGOHB, MFAP1, NABP1, NABP2, NKAP, NSRP1, PHF5A, PLRG1, PNN, PPIE, PPIG, PPIL1, PPIL2, PPIL3, PPIL4, PPP1R8, PPWD1, PRCC, PRKRIP1, PRPF18, PRPF19, PRPF38A, PUF60, RBM17, RBM22, RBM5, RBM8A, RBMX2, RNF113A, RNPS1, RPS27A, SAP18, SDE2, SF3A1, SF3A2, SF3A3, SF3B1, SF3B2, SF3B3, SF3B4, SF3B5, SF3B6, SLU7, SMNDC1, SNIP1, SNRPA1, SNRPB2, SNRPN, SNW1, STEEP1, SYF2, TAF1, TAF10, TAF11, TAF12, TAF13, TAF15, TAF1L, TAF2, TAF3, TAF4, TAF4B, TAF5, TAF6, TAF7, TAF9, TAF9B, TBP, TCERG1, U2SURP, UBA52, UBB, UBC, UBL5, UPF3B, WBP4, WDR70, XAB2, YJU2, ZC3H8, ZMAT2, ZNF830.
POLR2H acts on [catalysis, shared input] CWF19L2, GCFC2, TFIP11.
POLR2H acts on and is acted on by [activation, catalysis, same complex, same reaction, shared input] H3C1, H3C15.
POLR2H acts on and is acted on by [activation, catalysis, same complex, shared input] ELL.
POLR2H acts on and is acted on by [catalysis, same complex, same reaction, shared input] POLR2A, POLR2B, POLR2C, POLR2D, POLR2E, POLR2F, POLR2G, POLR2I, POLR2J, POLR2K, POLR2L.
POLR2H acts on and is acted on by [catalysis, same complex, shared input] CCNH, CDK7, DHX15, ERCC2, ERCC3, GTF2F1, GTF2F2, GTF2H1, GTF2H2, GTF2H3, GTF2H4, GTF2H5, MNAT1, PQBP1, SNRPB, SNRPD1, SNRPD2, SNRPD3, SNRPE, SNRPF, SNRPG, WBP11.
POLR2H acts on and is inhibited (-) by [activation, inhibition, same complex, same reaction, shared input] EGR2.
POLR2H acts on and is inhibited (-) by [activation, inhibition] HOXB3.
POLR2H is acted on by [activation, same complex, shared input] SUPT4H1, SUPT5H.
POLR2H is acted on by [activation, same complex] PCF11.
POLR2H is acted on by [activation] CBX3, GSK3B, HOXA1, MYBL1, NFIA, NFIB, NFIC, NFIX, SSB, SSU72.
POLR2H is acted on by [catalysis, same complex, same reaction, shared input] ASH2L, DPY30, KDM6A, KMT2C, KMT2D, NCOA6, PAGR1, PAXIP1, RBBP5, WDR5.
POLR2H is acted on by [catalysis, same complex, shared input] CCNK, CCNT1, CCNT2, CDK9, CTDP1.
POLR2H is acted on by [catalysis] LIG1, LIG3, METTL14, METTL3, WTAP, XRCC1.
POLR2H is acted on by [expression control] HNF4A.
POLR2H is functionally linked, without direction, to [activation, inhibition, same complex, shared input] ESRP1, ESRP2, HNRNPA1, HNRNPF, HNRNPH1, HNRNPM, PTBP1, RBFOX2, TIA1, TIAL1.
POLR2H is functionally linked, without direction, to [same complex, same reaction, shared input] EP300, HOXB1, MEIS1, NCOA3, PBX1, PKNOX1, RARA, RARG, RXRA.
POLR2H is functionally linked, without direction, to [same complex, shared input] AFF4, AGO1, AGO2, ALYREF, BAZ1B, BDP1, BRF1, BRF2, CAVIN1, CDC73, CDK12, CREBBP, CTCF, CTR9, CUL4A, CUL4B, DDB1, DDX21, DDX23, DDX39B, DDX5, DEK, DHX9, EAF1, EAF2, EFTUD2, ELOA, ELOA2, ELOB, ELOC, ERCC1, ERCC4, ERCC5, ERCC6, ERCC8, ESR1, FUS, GTF3A, GTF3C1, GTF3C2, GTF3C3, GTF3C4, GTF3C5, GTF3C6, HNRNPA2B1, HNRNPA3, HNRNPC, HNRNPD, HNRNPH2, HNRNPK, HNRNPL, HNRNPR, HNRNPU, HTATSF1, IK, IWS1, KAT2A, KAT2B, LEO1, LSM2, LSM3, LSM4, LSM5, LSM6, LSM7, LSM8, LUC7L3, MAFB, MLLT1, MLLT3, MTREX, MYBBP1A, MYO1C, NCBP1, NCBP2, NELFA, NELFB, NELFCD, NELFE, PAF1, PAX6, PCBP1, PCBP2, PCNA, PDCD7, PHAX, POLD1, POLD2, POLD3, POLD4, POLK, POLR1A, POLR1B, POLR1C, POLR1D, POLR1E, POLR1F, POLR1G, POLR1H, POU2F1, POU2F2, PPIH, PRP4K, PRPF3, PRPF31, PRPF4, PRPF40A, PRPF6, PRPF8, RARB, RBM10, RBM25, RBM39, RBM42, RBM7, RBMX, RBX1, RFC1, RFC2, RFC3, RFC4, RFC5, RNGTT, RNMT, RNPC3, RPA1, RPA2, RPA3, RPAP2, RPRD1A, RPRD1B, RPRD2, RRN3, RTF1, SART1, SF1, SKIC8, SMARCA5, SMU1, SNAPC1, SNAPC2, SNAPC3, SNAPC4, SNAPC5, SNRNP200, SNRNP25, SNRNP27, SNRNP35, SNRNP40, SNRNP48.
POLR2H is functionally linked, without direction, to [same complex, shared input] SNRNP70, SNRPA, SNRPC, SNU13, SP1, SRRM1, SRRM2, SRRT, SRSF1, SRSF10, SRSF11, SRSF12, SRSF2, SRSF3, SRSF4, SRSF5, SRSF6, SRSF7, SRSF8, SRSF9, SSRP1, SUGP1, SUPT16H, SUPT6H, TAF1A, TAF1B, TAF1C, TAF1D, TAF8, TCEA1, TRA2B, TTF1, TXNL4A, U2AF1, U2AF1L4, U2AF2, UBTF, USP39, USP7, UVSSA, XPA, YBX1, YY1, ZCRB1, ZMAT5, ZNF143, ZRSR2.
POLR2H is functionally linked, without direction, to [same complex] CD2BP2, CLP1, CPSF1, CPSF2, CPSF3, CPSF4, CPSF6, CPSF7, CRCP, CSTF1, CSTF2, CSTF2T, CSTF3, ELAVL1, ELAVL2, FIP1L1, HNRNPA0, HNRNPUL1, JUN, NUDT21, PABPN1, PAPOLA, POLR3A, POLR3B, POLR3C, POLR3D, POLR3E, POLR3F, POLR3G, POLR3GL, POLR3H, POLR3K, SYMPK, WDR33.
POLR2H is functionally linked, without direction, to [same reaction] CNOT6, CNOT9, PIAS2, ZNF335.
POLR2H is functionally linked, without direction, to [shared input] ACTB, AJUBA, COPS2, COPS3, COPS4, COPS5, COPS6, COPS7A, COPS7B, COPS8, EED, EZH2, GPS1, HDAC3, NCOR1, PCGF2, RBBP4, RBBP7, SUZ12.
POLR2H is inhibited by (-) [inhibition] ACD, ATRX, DAXX, POT1, TERF1, TERF2, TERF2IP, TINF2.